# HLA-G
Type: protein
Organism: Homo sapiens
Identifier: P17693
Protein name: HLA class I histocompatibility antigen, alpha chain G

Targets:
1. HLA-G up-regulates KIR2DL4 by binding. PMID 10190900
2. HLA-G up-regulates KLRC1 by binding. PMID 9560253
3. HLA-G up-regulates LILRB1 by binding. PMID 15718280